RPL15P3 (Homo sapiens): relations recorded in Comparative Toxicogenomics Database

RPL15P3 is affected by chloropicrin [PMID 26352163]; methylparaben [PMID 31745603].